Chlorophyll biosynthesis in Roseobacter denitrificans (strain ATCC 33942 / OCh 114) (Erythrobacter sp. (strain OCh 114)) (Roseobacter denitrificans)

Class: Porphyrin-containing compound metabolism

Member: Isopentenyl-diphosphate Delta-isomerase, gene idi (RD1_0147), UniProt Q16DR2, EC 5.3.3.2
  isopentenyl diphosphate = dimethylallyl diphosphate [RHEA:23284]
  Cofactors: Mg(2+), Mn(2+)
  Location: Cytoplasm
  Evidence for the pathway: by sequence model
